Reaction: magnesium-protoporphyrin-IX 13-monomethyl ester,S-adenosyl-L-methionine:H2O oxidoreductase (hydroxylating)
KEGG reaction R06270

## Equation
13(1)-Oxo-magnesium-protoporphyrin IX 13-monomethyl ester + S-Adenosyl-L-methionine <=> Divinylprotochlorophyllide + 5'-Deoxyadenosine + L-Methionine

## Compounds
  S-Adenosyl-L-methionine (C00019, C15H22N6O5S)
  L-Methionine (C00073, C5H11NO2S)
  5'-Deoxyadenosine (C05198, C10H13N5O3)
  13(1)-Oxo-magnesium-protoporphyrin IX 13-monomethyl ester (C11830, C35H32MgN4O5)
  Divinylprotochlorophyllide (C11831, C35H30MgN4O5)

## Substrate-product pairs
  13(1)-Oxo-magnesium-protoporphyrin IX 13-monomethyl ester / Divinylprotochlorophyllide (RC01492)

## Pathways
  Porphyrin metabolism (map00860)
  Metabolic pathways (map01100)
  Biosynthesis of secondary metabolites (map01110)

## Enzymes
  anaerobic magnesium-protoporphyrin IX monomethyl ester cyclase (EC 1.21.98.3)

## Orthologs
  anaerobic magnesium-protoporphyrin IX monomethyl ester cyclase (bchE, K04034)

## Comment
  following after R06268+R06269

## Cross-references
  RHEA: 49111
